Caption: Being coupled to stimulatory (Gs/olf) and inhibitory (Gi/o) GTP-binding proteins, D1 and D2 receptors have opposite effects on the adenylyl cyclase/cAMP/PKA/DARPP-32 cascade (‘canonical pathway’), which regulates the levels of phosphorylation of multiple cellular and nuclear targets. In particular, the cAMP/PKA/DARPP-32 pathway modulates the activity of MAPK-dependent signaling pathways downstream of glutamate receptors. It has been recently recognized that cAMP-independent pathways are also recruited following D2 receptor stimulation (non-canonical pathways; cf. Section ‘DA receptor signaling in the neurons of the intact striatum: modulation of cAMP/PKA pathways and non-canonical signaling’). Full names of the molecules shown in this drawing are given in the list of abbreviations.
Paper: Maladaptive striatal plasticity in L-DOPA-induced dyskinesia. M. Angela Cenci, et al. Prog Brain Res. ;183:209-233. PMC2930606, F1
Pathway figure: Maladaptive striatal plasticity in L-DOPA-induced dyskinesia.
